3,8-divinyl chlorophyllide a reductase
Rhea reaction RHEA:48920

Enzyme classification: EC 1.3.7.14, 3,8-divinyl chlorophyllide a reductase
Equation: bacteriochlorophyllide g + 2 oxidized [2Fe-2S]-[ferredoxin] + ADP + phosphate = 3,8-divinyl chlorophyllide a + 2 reduced [2Fe-2S]-[ferredoxin] + ATP + H2O + H(+)
Left side:
- bacteriochlorophyllide g [bacteriochlorophyllide g(2−)]: CHEBI:90857; formula C35H32MgN4O5, charge -2; SMILES C=Cc1c(C)c2n3c1=CC1=[N+]4C(=Cc5c(C)c6c7n5[Mg-2]34[N+]3=C(C=2)[C@@H](C)[C@H](CCC(=O)[O-])C3=C7[C-](C(=O)OC)C6=O)/C(=C\C)[C@H]1C
- ADP [ADP(3−)]: CHEBI:456216; formula C10H12N5O10P2, charge -3; SMILES Nc1ncnc2c1ncn2[C@@H]1O[C@H](COP(=O)([O-])OP(=O)([O-])[O-])[C@@H](O)[C@H]1O
- phosphate [hydrogenphosphate]: CHEBI:43474; formula HO4P, charge -2; SMILES O=P([O-])([O-])O
- 2 x oxidized [2Fe-2S]-[ferredoxin]: GENERIC:10000; reactive part [2Fe-2S](2+) (CHEBI:33737)
Right side:
- 3,8-divinyl chlorophyllide a [divinyl chlorophyllide a(2−)]: CHEBI:83349; formula C35H30MgN4O5, charge -2; SMILES C=CC1=C(C)C2=[N+]3C1=Cc1c(C)c4c5n1[Mg-2]31n3c(c(C)c(C=C)c3=C2)=CC2=[N+]1C(=C5[C-](C(=O)OC)C4=O)[C@@H](CCC(=O)[O-])[C@@H]2C
- ATP [ATP(4−)]: CHEBI:30616; formula C10H12N5O13P3, charge -4; SMILES Nc1ncnc2c1ncn2[C@@H]1O[C@H](COP(=O)([O-])OP(=O)([O-])OP(=O)([O-])[O-])[C@@H](O)[C@H]1O
- H2O [water]: CHEBI:15377; formula H2O, charge 0; SMILES O
- H(+) [hydron]: CHEBI:15378; formula H, charge 1; SMILES [H+]
- 2 x reduced [2Fe-2S]-[ferredoxin]: GENERIC:10001; reactive part [2Fe-2S](1+) (CHEBI:33738)
Reaction SMILES (left to right): C=CC1=C(C)/C2=C/C3=[N+]4C(=C5C6=C(C(=O)[C-]5C(=O)OC)/C(C)=C5/C=C7C(=C\C)/[C@@H](C)C8=[N+]/7[Mg-2]4(N65)N2/C1=C\8)[C@@H](CCC(=O)[O-])[C@@H]3C.S1[Fe+]S[Fe+]1.S1[Fe+]S[Fe+]1.NC1=NC=NC2=C1N=CN2[C@@H]1O[C@H](COP(=O)([O-])OP(=O)([O-])[O-])[C@@H](O)[C@H]1O.O=P([O-])([O-])O>>C=CC1=C(C)/C2=C/C3=[N+]4C(=C5C6=C(C(=O)[C-]5C(=O)OC)/C(C)=C5/C=C7/C(C=C)=C(C)C8=[N+]7[Mg-2]4(N65)N2/C1=C\8)[C@@H](CCC(=O)[O-])[C@@H]3C.S1[Fe]S[Fe+]1.S1[Fe]S[Fe+]1.NC1=NC=NC2=C1N=CN2[C@@H]1O[C@H](COP(=O)([O-])OP(=O)([O-])OP(=O)([O-])[O-])[C@@H](O)[C@H]1O.[H]O[H].[H+]
Status: approved, chemically balanced.
Cross-references: MetaCyc RXN-17477; KEGG R11531

Literature: PMID:23386973, PMID:25978726
